MNXR178564: RXN4FS-18.c

Reaction: CO2 (MNXM13) + 3-[(8Z)-pentadec-8-en-1-yl]benzene-1,2-diol (MNXM483147) = Ginkgoic acid (MNXM738065)
Not balanced or not checked.
Compounds:
- CO2 (MNXM13; chebi:16526), CO2, charge 0, SMILES O=C=O
- 3-[(8Z)-pentadec-8-en-1-yl]benzene-1,2-diol (MNXM483147; seedM:cpd29074)
- Ginkgoic acid (MNXM738065; chebi:5354), C22H34O3, charge 0, SMILES CCCCCC/C=C\CCCCCCCC1=C(C(=O)O)C(O)=CC=C1

The same reaction in each source database:
- ModelSEED rxn28846 (RXN4FS-18.c): Ginkgoic acid = CO2 + 3-[(8Z)-pentadec-8-en-1-yl]benzene-1,2-diol
